Organism: Chloroflexus aurantiacus (strain ATCC 29364 / DSM 637 / Y-400-fl)

Member: Elongation factor P, gene efp (Chy400_3125), UniProt B9LAT1
  Location: Cytoplasm
  Function: Involved in peptide bond synthesis. Stimulates efficient translation and peptide-bond synthesis on native or reconstituted 70S ribosomes in vitro. Probably functions indirectly by altering the affinity of the ribosome for aminoacyl-tRNA, thus increasing their reactivity as acceptors for peptidyl transferase.
  Evidence for the pathway: by sequence model

Pathway: polypeptide chain elongation (protein biosynthesis) in Chloroflexus aurantiacus (strain ATCC 29364 / DSM 637 / Y-400-fl).
